Tetrafluoroethylene
KEGG compound C19299

## Properties
- Formula: C2F4
- Exact mass: 99.9936
- Mol weight: 100.015

## Classification
- Carcinogens > Group 2B: Possibly carcinogenic to humans > Compounds

## Cross-references
- CAS: 116-14-3
- PubChem: 124489971
- ChEBI: 38866
- ChEMBL: CHEMBL541730
